# Ubiquitinated pheromone alpha factor receptor (Pheromone alpha factor receptor, STE2, UniProt D6VTK4)

Organism: Saccharomyces cerevisiae S288C

## Regulation
E3 ubiquitin-protein ligase RSP5 inhibits (-) Ubiquitinated pheromone alpha factor receptor

## Function
Receptor for alpha-factor pheromone; seven transmembrane-domain GPCR that interacts with both pheromone and a heterotrimeric G protein to initiate the signaling response that leads to mating between haploid a and alpha cells. - SGD